A KEGG ortholog group

Reactions catalysed:
* N-Acetyl-D-galactosamine + Protein N(pi)-phospho-L-histidine <=> N-Acetyl-D-galactosamine 6-phosphate + Protein histidine (R08366)

Pathways:
* Galactose metabolism (map00052)
* Amino sugar and nucleotide sugar metabolism (map00520)
* Metabolic pathways (map01100)
* Phosphotransferase system (PTS) (map02060)

Functional classification:
* KEGG Orthology (KO) > Brite Hierarchies > Protein families: signaling and cellular processes > Transporters
* Transporters > Phosphotransferase system (PTS) > Enzyme II > N-Acetylgalactosamine-specific II component

Name of this ortholog: N-acetylgalactosamine PTS system EIIB component
KEGG ortholog K02745
Symbol: agaV
EC: 2.7.1.-

Genes in model organisms:
* Escherichia coli K-12 MG1655: agaV

Cross-references:
* COG: COG3444
* GO: 0008982
* TC: 4.A.6.1.4

References:
* Reizer J et al. Novel phosphotransferase genes revealed by bacterial genome sequencing: a gene cluster encoding a putative N-acetylgalactosamine metabolic pathway in Escherichia coli. Microbiology 142 ( Pt 2):231-50 (1996) PMID:8932697
* Brinkkotter A et al. Pathways for the utilization of N-acetyl-galactosamine and galactosamine in Escherichia coli. Mol Microbiol 37:125-35 (2000) doi:10.1046/j.1365-2958.2000.01969.x
